Fgfr2: innate immunity interactions
Curated in InnateDB. Organism: Mus musculus.

- GRB2 interacts with Fgfr2 (physical association). pull down, fibroblast, embryonic fibroblast cell line, PMID 19735729